Pard3
Organism: Mus musculus
Protein name: Partitioning defective 3 homolog

Receptors in cell-cell communication lists:
Atrn (Attractin): listed by Cain 2020
F11r (Junctional adhesion molecule A): listed by Cain 2020
Mc1r (Melanocyte-stimulating hormone receptor): listed by Cain 2020
Mc2r (Adrenocorticotropic hormone receptor): listed by Cain 2020
Mc3r (Melanocortin receptor 3): listed by Cain 2020
Mc4r (Melanocortin receptor 4): listed by Cain 2020
Mc5r (Melanocortin receptor 5): listed by Cain 2020
Mgrn1 (E3 ubiquitin-protein ligase MGRN1): listed by Cain 2020